Pathway: protein glycosylation
Organism: Bovine herpesvirus 4 (strain DN-599) (BoHV-4) (Movar virus)

Class: Protein modification

Member: Beta-1,3-galactosyl-O-glycosyl-glycoprotein beta-1,6-N-acetylglucosaminyltransferase, gene Bo17, UniProt Q99CW3, EC 2.4.1.102, 2.4.1.148, 2.4.1.150
  a 3-O-[beta-D-galactosyl-(1->3)-N-acetyl-alpha-D-galactosaminyl]-L-seryl-[protein] + UDP-N-acetyl-alpha-D-glucosamine = 3-O-{beta-D-galactosyl-(1->3)-[N-acetyl-beta-D-glucosaminyl-(1->6)]-N-acetyl-alpha-D-galactosaminyl}-L-seryl-[protein] + UDP + H(+) [RHEA:56212]
  a 3-O-[beta-D-galactosyl-(1->3)-N-acetyl-alpha-D-galactosaminyl]-L-threonyl-[protein] + UDP-N-acetyl-alpha-D-glucosamine = a 3-O-{beta-D-galactosyl-(1->3)-[N-acetyl-beta-D-glucosaminyl-(1->6)]-N-acetyl-alpha-D-galactosaminyl}-L-threonyl-[protein] + UDP + H(+) [RHEA:56216]
  a beta-D-Gal-(1->4)-beta-D-GlcNAc-(1->3)-beta-D-Gal-(1->4)-beta-D-GlcNAc derivative + UDP-N-acetyl-alpha-D-glucosamine = a beta-D-Gal-(1->4)-beta-D-GlcNAc-(1->3)-[beta-D-GlcNAc-(1->6)]-beta-D-Gal-(1->4)-N-acetyl-beta-D-GlcNAc derivative + UDP + H(+) [RHEA:54820]
  3-O-[N-acetyl-beta-D-glucosaminyl-(1->3)-N-acetyl-alpha-D-galactosaminyl]-L-seryl-[protein] + UDP-N-acetyl-alpha-D-glucosamine = 3-O-[N-acetyl-beta-D-glucosaminyl-(1->3)-[N-acetyl-beta-D-glucosaminyl-(1->6)]-N-acetyl-alpha-D-galactosaminyl]-L-seryl-[protein] + UDP + H(+) [RHEA:56188]
  a 3-O-[N-acetyl-beta-D-glucosaminyl-(1->3)-N-acetyl-alpha-D-galactosaminyl]-L-threonyl-[protein] + UDP-N-acetyl-alpha-D-glucosamine = 3-O-[N-acetyl-beta-D-glucosaminyl-(1->3)-[N-acetyl-beta-D-glucosaminyl-(1->6)]-N-acetyl-alpha-D-galactosaminyl]-L-threonyl-[protein] + UDP + H(+) [RHEA:56192]
  Location: Host Golgi apparatus membrane; Single-pass type II membrane protein
